SynGO synapse annotation of PTPRD
GO-CAM causal activity model. Organism: Homo sapiens.
Rationale: Slitrks interact with PTPRD. Knock-down of PTPRD reduces inhibitory synapse formation. 19/2/2018 Pim - PTPRD is a known presynaptic protein (see ticket #2248). It is shown to mediate cell-cell adhesion with SLITRK1,2,3 in a cell-adhesion assay (Fig.4A+B). SLITRK1,2,3 expressed in HEKcells is able to induce PTPRD mediated clustering of presynaptic (Synapsin1, VGLUT1, GAD67) but not postsynaptic (PSD-95) markers (Fig.4C+D). PTPRD is mediates only the presynaptic differentiation of Glutamatergic synapses via SLITRK1 and 2 (not SLITRK3).Note that PTPRD KD interferes with presynaptic differentiation by SLITRK1, SLITRK2 and SLITRK3 of GABAergic synapses only.. Experimental description: Methods Artificial synapse-formation assays, cell-adhesion assays, and cell surface labeling assays were performed with HEK293T cells as previously described (22, 30). (ref.) Primary rat hippocampal neurons were cultured from E18 embryos. Overexpressed proteins: - "pCDNA1-Slitrk3 encodes full-length mouse Slitrk3" - "pGW1-Slitrk3 encodes full-length human Slitrk3" - "pCMV5-Slitrk4 encodes full-length human Slitrk4" - "pCMV5-Slitrk5 encodes full-length Slitrk5" (species not mentioned) - "pCMV5-Slitrk1-monomeric Venus (mVenus) encodes full-length human Slitrk1" - "pCMV5-Slitrk2-mVenus encodes full-length human Slitrk2" - human PTP-δ-Ecto (NM_002839, aa 21-1174) (traced back to PMID:20139422) - human PTP-σ-Ecto (NM_130854, aa 30-1167) (traced back to PMID:20139422) - Selected human species based on the overexpressed PTPRS in the cell-aggregation assay.
Gene products: PTPRD

Annotated activities:
1. activity of PTPRD [PMID 23345436]
   part of: synaptic membrane adhesion (occurs in hippocampal formation) [PMID 23345436]